Organism: Homo sapiens
Source: ICELLNET complex, subfamily

Members (65):
CLCF1, CNTF, CNTFR, CRLF1, CRLF2, CSF2, CSF2RA, CSF2RB, CSF3, CSF3R, CTF1, EBI3, EPO, EPOR, FAM3C, GH1, GH2, GHR, IL11, IL11RA, IL12A, IL12B, IL12RB1, IL12RB2, IL13, IL13RA1, IL13RA2, IL15, IL15RA, IL2, IL21, IL21R, IL23A, IL23R, IL27, IL27RA, IL2RA, IL2RB, IL2RG, IL3, IL31, IL31RA, IL3RA, IL4, IL4R, IL5, IL5RA, IL6, IL6R, IL6ST
IL7, IL7R, IL9, IL9R, LEP, LEPR, LIF, LIFR, MPL, OSM, OSMR, PRL, PRLR, THPO, TSLP

Category: type 1